centromere-kinetochore
Signalling relations curated in SPIKE. Organism: Homo sapiens.
 The accurate distribution of sister chromatids during cell division is crucial for the generation of two cells with the same complement of genetic information. A highly dynamic microtubule-based structure, the mitotic spindle, carries out the physical separation of the chromosomes to opposite poles of the cells and, moreover, determines the cell division cleavage plane. In animal cells, the spindle comprises microtubules that radiate from the microtubule organizing centers, the centrosomes, and interact with kinetochores on the chromosomes.

- Complex with members: CENPF, CENPB, CENPE, CENPA, TACC2, TACC3
- Upstream: Cohesin regulates (effect not stated) centromere-kinetochore by physical interaction, acting on CENPE [Weitzer 2002, PMID 11970886]
- Upstream: CKS2 activates (+) centromere-kinetochore by physical interaction, acting on CENPE [Spruck 2003, PMID 12714746]
- Upstream: Mitotic Spindle activates (+) centromere-kinetochore, acting on CENPE [Cleveland 2003, PMID 12600307]
- Upstream: DIAPH3 activates (+) centromere-kinetochore by indirect, acting on CENPA [Narumiya 2004, PMID 15190208]